Reaction: ATP + Cytidine diphosphoramidate <-> ADP + Cytidine 3'-phospho-5'-diphosphoramidate (SABIO-RK)

Campylobacter jejuni: cytidine diphosphoramidate kinase (EC 2.7.1.224), Cj1415c (Q0P8J9). Source: Cytidine Diphosphoramidate Kinase: An Enzyme Required for the Biosynthesis of the O-Methyl Phosphoramidate Modification in the Capsular Polysaccharides of Campylobacter jejuni (PMID 29578334).
  Cytidine diphosphoramidate + ATP => Cytidine 3'-phospho-5'-diphosphoramidate + ADP
  ATP + Cytidine diphosphoramidate => ADP + Cytidine 3'-phospho-5'-diphosphoramidate